Caption: Construction of mutants CJM110 and CJM112 via Campbell-type homologous recombination in the small cluster of P. naphthalenivorans strain CJ2 naphthalene degradation genes. (A) The mutant CJM110 was designed to create a polar knock out of regulator nagR2. (B) The mutant CJM112 reported transcriptional activity in the small cluster of the naphthalene degradation pathway.
Paper: The Naphthalene Catabolic (nag) Genes of Polaromonas naphthalenivorans CJ2: Evolutionary Implications for Two Gene Clusters and Novel Regulatory Control. Che Ok Jeon, et al. Appl Environ Microbiol. 2006 Feb;72(2):1086-1095. PMC1392936, F1
Pathway figure: Construction of mutants CJM110 and CJM112 via Campbell-type homologous recombination in the small cluster of P
